alpha-hexachlorocyclohexane
Rattus norvegicus, Comparative Toxicogenomics Database, MeSH C040534

Alpha-hexachlorocyclohexane results in increased expression of mRNA:
- Abcb4, Adap2, Cdc123, Chchd2, mt-Co1, Cpn1, Ctsc, Cyp2b2, Cyp2c6, Cyp3a2, Cyp3a23-3a1, Cyp4a1, Eci1, Ephx1, Ftl1, Gapdh, Gsta2, Gstk1, Gstm4, Gstp1, Kit, Mapk1, Mapk6, Nqo1, Psmc3, Rb1, Rnpep, Rplp0, Slc16a1, Suclg2, Sult1b1, Tp53, Ubc, UGT1A7, Ugt2a1, Ugt2b, Ugt2b1, Ugt2b15 (PMID 16940010)
- Abcc3, Acat2, Aldh1a1, App, Ca2, Cd36, Ces2, Cyb5r3, Cyp2b15, Cyp4a8, Cyp51, Epcam, Fkbp3, Fn1, Gpx2, Gsr, Gsta5, Lpl, Me1, Meox2, Nucleolin, Prss8, Psat1, Rab7a, Slc17a1, Snx4, Ugt1a5, UGT1A6 (PMID 17785943)

Alpha-hexachlorocyclohexane results in decreased expression of mRNA:
- Acaa2, Adh1c, Apoc1, Ca3, Cbx1, Cdk17, Chchd2, Cpn1, Ctsc, Eci1, Gapdh, Gstm4, Lrp2, Mapk1, Psme1, Rb1, Rnpep, Slc16a1, Tp53 (PMID 16940010)
- Cyp2c12, Fev, Gabra1, Hspb1, Muc13, Ppp2r2b, Scd, Smpx (PMID 17785943)

Alpha-hexachlorocyclohexane affects the expression of mRNA:
- Chchd2, Cpn1, Ctsc, Eci1, Gapdh, Gstm4, Mapk1, Rb1, Rnpep, Slc16a1, Tp53 (PMID 16940010)
- Cyb5a, Kcnj5, Luc7l2, Onecut1 (PMID 17785943)

Alpha-hexachlorocyclohexane results in increased activity of protein:
- Cyp2b1, Ephx1 (PMID 1372805)
- Cat (PMID 1708174)

Alpha-hexachlorocyclohexane results in decreased susceptibility to protein:
- Fgf1 (PMID 1715812)

Alpha-hexachlorocyclohexane results in increased expression of protein:
- Hgf (PMID 1370768)

Interactions in context:
- [Hexachlorocyclohexane co-treated with alpha-hexachlorocyclohexane co-treated with beta-hexachlorocyclohexane co-treated with delta-hexachlorocyclohexane] results in increased activity of CAT protein (PMID 16046044)
- [Diethylnitrosamine co-treated with alpha-hexachlorocyclohexane] results in increased expression of CYP1A1 protein (PMID 11165752)
- [Diethylnitrosamine co-treated with alpha-hexachlorocyclohexane] results in increased activity of CYP2A1 protein (PMID 16246485)
- [Diethylnitrosamine co-treated with alpha-hexachlorocyclohexane] results in increased activity of CYP2B1 protein (PMID 11165752)
- [Diethylnitrosamine co-treated with alpha-hexachlorocyclohexane] results in increased expression of CYP2B1 mRNA (PMID 16246485)
- [Diethylnitrosamine co-treated with alpha-hexachlorocyclohexane] results in increased expression of CYP2B1 protein (PMID 11165752, 16246485)
- [Diethylnitrosamine co-treated with alpha-hexachlorocyclohexane] results in increased expression of CYP2C11 mRNA (PMID 16246485)
- [Diethylnitrosamine co-treated with alpha-hexachlorocyclohexane] results in increased expression of CYP2C11 protein (PMID 16246485)
- [Diethylnitrosamine co-treated with alpha-hexachlorocyclohexane] results in increased expression of CYP2C6 protein (PMID 16246485)
- [Diethylnitrosamine co-treated with alpha-hexachlorocyclohexane] results in increased expression of CYP2E1 protein (PMID 16246485)
- [Diethylnitrosamine co-treated with alpha-hexachlorocyclohexane] results in decreased expression of CYP3A2 mRNA (PMID 16246485)
- [Diethylnitrosamine co-treated with alpha-hexachlorocyclohexane] results in increased activity of CYP3A2 protein (PMID 11165752)
- [Diethylnitrosamine co-treated with alpha-hexachlorocyclohexane] results in increased expression of CYP3A2 mRNA (PMID 16246485)
- [Diethylnitrosamine co-treated with alpha-hexachlorocyclohexane] results in increased expression of CYP3A2 protein (PMID 11165752, 16246485)
- [EGF protein co-treated with alpha-hexachlorocyclohexane] results in increased expression of MYC mRNA (PMID 12632255)
- alpha-hexachlorocyclohexane inhibits the reaction [Estradiol binds to ESR1 protein] (PMID 10580743)
- alpha-hexachlorocyclohexane inhibits the reaction [Hexachlorocyclohexane results in increased expression of FOS mRNA] (PMID 1380685)
- [Hexachlorocyclohexane co-treated with alpha-hexachlorocyclohexane co-treated with beta-hexachlorocyclohexane co-treated with delta-hexachlorocyclohexane] results in increased activity of GSR protein (PMID 16046044)
- [Diethylnitrosamine co-treated with alpha-hexachlorocyclohexane] results in decreased expression of GSTP1 protein (PMID 16246485)
- [Diethylnitrosamine co-treated with alpha-hexachlorocyclohexane] results in increased expression of GSTP1 protein (PMID 16246485)
- [Diethylnitrosamine co-treated with alpha-hexachlorocyclohexane] results in increased expression of OGG1 mRNA (PMID 16246485)
- [Diethylnitrosamine co-treated with alpha-hexachlorocyclohexane] results in decreased expression of PCNA protein (PMID 16246485)
- [Diethylnitrosamine co-treated with alpha-hexachlorocyclohexane] results in increased expression of PCNA protein (PMID 16246485)
- alpha-hexachlorocyclohexane inhibits the reaction [VIP protein results in increased abundance of Cyclic AMP] (PMID 2467674)
